TSSK2 (Homo sapiens): relations recorded in HumanCyc
Pathway Commons derived these pairs by rule from the database's reactions. Any PMIDs belong to those reactions, and may not test the pair.

TSSK2 catalyses a step that follows the step catalysed by OGA [PMID 11788610].